# succinylarginine dihydrolase (N-succinylarginine dihydrolase, astB, UniProt A6VA75)

Organism: Pseudomonas paraeruginosa PA7
EC: 3.5.3.23
Copies in the complex: 2

## Function
Catalyzes the hydrolysis of N(2)-succinylarginine into N(2)-succinylornithine, ammonia and CO(2).

## Reactions catalysed
 N2-succinyl-L-arginine + 2 Water + 2 Hydrogen Ion => Carbon dioxide + 2 Ammonium + N2-Succinyl-L-ornithine